efna5b (ZFIN:ZDB-GENE-980526-186)
Organism: Danio rerio
Type: Gene Ontology causal activity model

Annotated activities:
- efna5b acts causally upstream of or within somitogenesis [mutant phenotype: PMID 10381569]
- efna5b acts causally upstream of or within mesoderm migration involved in gastrulation [mutant phenotype: PMID 10381569]